Left side:
- 2-heptadecanoyl-sn-glycero-3-phosphocholine [LPC(0:0/17:0)]: CHEBI:229263; formula C25H52NO7P, charge 0
- hexacosanoyl-CoA [hexacosanoyl-CoA(4−)]: CHEBI:64868; formula C47H82N7O17P3S, charge -4; SMILES CCCCCCCCCCCCCCCCCCCCCCCCCC(=O)SCCNC(=O)CCNC(=O)[C@H](O)C(C)(C)COP(=O)([O-])OP(=O)([O-])OC[C@H]1O[C@@H](n2cnc3c(N)ncnc32)[C@H](O)[C@@H]1OP(=O)([O-])[O-]
Right side:
- 1-hexacosanoyl-2-heptadecanoyl-sn-glycero-3-phosphocholine: CHEBI:747776; formula C51H102NO8P, charge 0
- CoA [coenzyme A(4−)]: CHEBI:57287; formula C21H32N7O16P3S, charge -4; SMILES CC(C)(COP(=O)([O-])OP(=O)([O-])OC[C@H]1O[C@@H](n2cnc3c(N)ncnc32)[C@H](O)[C@@H]1OP(=O)([O-])[O-])[C@@H](O)C(=O)NCCC(=O)NCCS
Status: approved, chemically balanced.

Literature: PMID:41478358

These participants make up RHEA:87875: 2-heptadecanoyl-sn-glycero-3-phosphocholine + hexacosanoyl-CoA = 1-hexacosanoyl-2-heptadecanoyl-sn-glycero-3-phosphocholine + CoA
Specific form of: a 2-acyl-sn-glycero-3-phosphocholine + an acyl-CoA = a 1,2-diacyl-sn-glycero-3-phosphocholine + CoA (RHEA:10332)
